CRYGD
Organism: Homo sapiens

Complexes listed under this subunit:
- CRYGD x2 [PDB; PDB:8bpi, PDB:8bd0, PDB:9g3w, PDB:6wcy, PDB:2g98, PDB:6eta, PDB:4gr7, PDB:4jgf]